A KEGG ortholog group

## Reactions catalysed
Acetyl-CoA + Choline <=> CoA + Acetylcholine (R01023)

## Pathways
Glycerophospholipid metabolism (map00564)
Neuroactive ligand signaling (map04082)
Cholinergic synapse (map04725)

## Diseases
Congenital myasthenic syndrome (H00770)

## Functional classification
Enzymes > 2. Transferases > 2.3  Acyltransferases > 2.3.1  Transferring groups other than aminoacyl groups > 2.3.1.6  this ortholog

The ortholog described above: choline O-acetyltransferase
KEGG ortholog K00623
Symbol: CHAT
EC: 2.3.1.6

## Genes in model organisms
Homo sapiens (human): CHAT
Mus musculus (house mouse): Chat
Drosophila melanogaster (fruit fly): ChAT
Caenorhabditis elegans (nematode): cha-1
Rattus norvegicus (rat): Chat
Danio rerio (zebrafish): chata

## Cross-references
GO: 0004102

## References
Oda Y et al. A complementary DNA for human choline acetyltransferase induces two forms of enzyme with different molecular weights in cultured cells. Brain Res Mol Brain Res 16:287-94 (1992) PMID:1337937
Oda Y. Choline acetyltransferase: the structure, distribution and pathologic changes in the central nervous system. Pathol Int 49:921-37 (1999) doi:10.1046/j.1440-1827.1999.00977.x
